MNXR122392: RXN-8596.c

Reaction: diphosphate + Beta-Muurolene = (2E,6E)-farnesyl diphosphate
Mass and charge balanced.
Compounds:
- diphosphate (MNXM11; chebi:33019), HO7P2, charge -3, SMILES [H]OP(=O)([O-])OP(=O)([O-])[O-]
- Beta-Muurolene (MNXM13432; chebi:208012), C15H24, charge 0, SMILES CC1=CC[C@@H]2C(C)=CC[C@@H](C(C)C)[C@@H]2C1
- (2E,6E)-farnesyl diphosphate (MNXM1363833; chebi:175763), C15H25O7P2, charge -3, SMILES CC(C)=CCC/C(C)=C/CC/C(C)=C/COP(=O)([O-])OP(=O)([O-])[O-]

The same reaction in each source database:
- MetaCyc RXN-8596: (2E,6E)-farnesyl diphosphate => (+)-beta-muurolene + diphosphate
- ModelSEED rxn25023 (RXN-8596.c): Farnesyldiphosphate = PPi + H+ + (+)-beta-muurolene
